Phe-Leu boronic acid
Mus musculus, Comparative Toxicogenomics Database, MeSH C433028

Phe-Leu boronic acid results in decreased expression of protein:
- Il10, Il13, Il2 (PMID 11477338)

Effects on cell and tissue processes:
- Phe-Leu boronic acid results in decreased cell population proliferation, in T-Lymphocytes (PMID 11477338)
